Organism: Pseudomonas aeruginosa PAO1
Location: Cytoplasmic Membrane
Specific function: sigma factor antagonist activity

Protein: sigma factor regulator, VreR (vreR, PA0676)